Protoporphyrin-IX biosynthesis in Wolbachia pipientis subsp. Culex pipiens (strain wPip)

Class: Porphyrin-containing compound metabolism

Sub-pathway: coproporphyrinogen-III from 5-aminolevulinate
Step 4 of 4: Uroporphyrinogen decarboxylase, gene hemE (WP0843), UniProt B3CM33, EC 4.1.1.37
  uroporphyrinogen III + 4 H(+) = coproporphyrinogen III + 4 CO2 [RHEA:19865]
  Location: Cytoplasm
  Evidence for the pathway: by sequence model
